hexadecafluoro-nonanoic acid
Homo sapiens, Comparative Toxicogenomics Database, MeSH C018959

Effects on cell and tissue processes:
- hexadecafluoro-nonanoic acid results in increased adipose tissue development, in Body Regions (PMID 27352404)
- hexadecafluoro-nonanoic acid results in increased apoptotic DNA fragmentation, in Semen (PMID 31841032)
- hexadecafluoro-nonanoic acid results in decreased IgG immunoglobulin complex, circulating, in Serum (PMID 27501995)
